# L-Phenylalanine
Organism: Homo sapiens

Receptors in cell-cell communication lists:
1. GPR139 (Probable G protein-coupled receptor 139): listed by MEBOCOST, MetaLinksDB; metabolite receptor; metabolite activation
2. GPR142 (G protein-coupled receptor 142): listed by MEBOCOST; metabolite receptor; PMID 27322810
3. SLC16A10 (Monocarboxylate transporter 10): listed by MEBOCOST; metabolite transporter
4. SLC43A1 (Large neutral amino acids transporter small subunit 3): listed by MEBOCOST; metabolite transporter
5. SLC43A2 (Large neutral amino acids transporter small subunit 4): listed by MEBOCOST; metabolite transporter
6. SLC7A5 (Large neutral amino acids transporter small subunit 1): listed by MEBOCOST; metabolite transporter; PMID 32377929